Protein: PLEK (pleckstrin)
Species: Homo sapiens
Database: PhosphoSitePlus regulatory sites
Protein type: Lipid-binding
UniProt: P08567

Modified sites with a known effect (3):
- S113 phosphorylation: GQKFARKsTRRSIRL | function: activity, induced | PMID 7559487
- T114 phosphorylation: QKFARKStRRSIRLP | function: activity, induced | PMID 7559487
- S117 phosphorylation: ARKSTRRsIRLPETI | function: activity, induced | PMID 7559487
